A lipid-related gene of Mus musculus (LIPID MAPS Proteome Database).

GO function: ligase activity (IEA)
GO process: coenzyme A metabolic process (IEA)
GO component: mitochondrion (IDA)
Domains: Acetyl-coenzyme A carboxyltransferase, C-terminal; Acetyl-coenzyme A carboxyltransferase, N-terminal; Carboxyl transferase; ClpP/crotonase-like domain

The entry described above is Mccc2, methylcrotonoyl-Coenzyme A carboxylase 2 (beta) (Mus musculus).